Schematic representation for the up-regulating mechanism of NSC proliferation by modulating Notch signaling with Lewis X-containing glycans in NSCs
Lewis X-carrying N-Glycans Regulate the Proliferation of Mouse Embryonic Neural Stem Cells via the Notch Signaling Pathway. Hirokazu Yagi, et al. J Biol Chem. 2012 Jul 13;287(29):24356-24364. PMC3397862, F7

Possible Homo sapiens genes, matched automatically to the figure's text: PAX6, FUT9, NUMB, NOTCH1, HES5
Possible Mus musculus genes, matched automatically to the figure's text: Pax6, Fut9, Numb, Notch1, Hes5
